Pathway figure: Comparison of calculated reaction pathways of C‐M (where M = Li (a) and M = Na (b)) for the silyl migration to form the enolate and reaction with additional CO to form the ketene intermediate
Paper: Tandem Reactivity of Metal−Carbon and Carbon−Silicon Bonds in Mononuclear α‐Silyl Organolithium or Organosodium Complexes Towards CO, CO2 and Heteroallenes. Xiao Yang, et al. Angew Chem Int Ed Engl. 2026 Apr 11;65(21). PMC13182206, F7

Caption: Comparison of calculated reaction pathways of C‐M (where M = Li (a) and M = Na (b)) for the silyl migration to form the enolate and reaction with additional CO to form the ketene intermediate. All energies are given in kcalmol−1 and have been normalised to the value of C‐M in each respective case
